Organism: Streptococcus uberis 0140J
Source: RegPrecise 3
Regulator type: RNA regulatory element
Size: 1 genes in 1 operons
Method: comparative genomics reconstruction; positions are relative to the first gene's start codon

Regulated operons:
Operon rplS
  Element: GGCTAATCCGCTGGG... at -52 (score 24.3)
  rplS (SUB0644): LSU ribosomal protein L19p

Regulon: L19_leader regulon
Biological process: Ribosome biogenesis
Regulator family: RF00556
Regulog: L19_leader - Streptococcaceae
